Caption: Proposed metabolic model for syntrophic growth of D. vulgaris Hildenborough. Colors indicate transcriptional changes in individual genes during coculture growth compared with a sulfate-limited monoculture. The lactate permease is encoded by DVU3026. Abbreviations: Ldh, lactate dehydrogenase (likely DVU3027); ECred and ECox, reduced and oxidized unknown electron carrier interacting with Ldh, respectively; Por, pyruvate:ferredoxin oxidoreductase (DVU3025); Pta, phosphate acetyltransferase (DVU3029); Ack, acetate kinase (DVU3030); Aor, aldehyde:ferredoxin oxidoreductase (DVU1179); Adh, alcohol dehydrogenase (DVU2405); Hdr, putative heterodisulfide reductase (DVU2399 to DVU2404); Fdred and Fdox, reduced and oxidized ferredoxin, respectively; Coo, cytoplasmic hydrogenase (DVU2286 to DVU2293); Hmc, high-molecular-weight cytochrome complex (DVU0531 to DVU0536); Hyn1, [Ni-Fe] hydrogenase isozyme 1 (DVU1921 and DVU1922); Hyd, [Fe] hydrogenase (DVU1769 and DVU1770); CoA, coenzyme A. The red box indicates unique lactate oxidation enzymes that function during syntrophic growth. The orange box indicates the proposed hypothetical pathway for ethanol production (via hydrogen consumption).
Paper: The Electron Transfer System of Syntrophically Grown Desulfovibrio vulgaris  . Christopher B. Walker, et al. J Bacteriol. 2009 Sep;191(18):5793-5801. PMC2737945, F3
Pathway figure: Proposed metabolic model for syntrophic growth
